SynGO synapse annotation of RPLP0
Organism: Homo sapiens
Type: Gene Ontology causal activity model
Rationale: PSD fractionation.. Experimental description: Human and mouse cortical tissue

Annotated activities:
1. activity of RPLP0 [cell fractionation, immunodetection assay, mass spectrometry: PMID 23071613]
   occurs in: postsynapse (part of cerebral cortex) [PMID 23071613]

Gene products: RPLP0